Type: synthetic organic

Targets:
- GABAA receptor α1 subunit [GABRA1] (allosteric modulator, antagonist, non-selective; human)
- GABAA receptor α2 subunit [GABRA2] (allosteric modulator, non-selective; human)
- GABAA receptor α3 subunit [GABRA3] (allosteric modulator, non-selective; human)
- GABAA receptor α4 subunit [GABRA4] (allosteric modulator, partial agonist, non-selective; human; low affinity)
- GABAA receptor α5 subunit [GABRA5] (allosteric modulator, non-selective; human)
- GABAA receptor α6 subunit [GABRA6] (allosteric modulator, partial agonist, non-selective; human; low affinity)

Ligand: [11C]flumazenil